Compound: Brimonidine
KEGG compound C07886

[Properties]
* Formula: C11H10BrN5
* Exact mass: 291.0120
* Mol weight: 292.13

[Comment]
* Same as: D07540

[Cross-references]
* CAS: 59803-98-4
* PubChem: 10088
* ChEBI: 3175
* PDB-CCD: J59[PDBj]
* NIKKAJI: J23.694B
